MNXR118993: reaction in the MetaNetX namespace

Reaction: 2-oxoglutarate (MNXM1368744) + H(+) (MNXM1) + NADPH (MNXM738702) + L-ornithine (MNXM741175) = ornaline (MNXM20096) + NADP(+) (MNXM5) + H2O (WATER)
Mass and charge balanced.
Compounds:
- 2-oxoglutarate (MNXM1368744; chebi:16810), C5H4O5, charge -2, SMILES O=C([O-])CCC(=O)C(=O)[O-]
- H(+) (MNXM1; mnx:PROTON), H, charge 1, SMILES [H+]
- NADPH (MNXM738702; chebi:57783), C21H26N7O17P3, charge -4, SMILES NC(=O)C1=CN([C@@H]2O[C@H](COP(=O)([O-])OP(=O)([O-])OC[C@H]3O[C@@H](N4C=NC5=C4N=CN=C5N)[C@H](OP(=O)([O-])[O-])[C@@H]3O)[C@@H](O)[C@H]2O)C=CC1
- L-ornithine (MNXM741175; chebi:46911), C5H13N2O2, charge 1, SMILES [NH3+]CCC[C@H]([NH3+])C(=O)[O-]
- ornaline (MNXM20096; metacycM:CPD-15816), C10H17N2O6, charge -1, SMILES [NH3+]CCC[C@H]([NH2+][C@H](CCC(=O)[O-])C(=O)[O-])C(=O)[O-]
- NADP(+) (MNXM5; chebi:58349), C21H25N7O17P3, charge -3, SMILES NC(=O)C1=CC=C[N+]([C@@H]2O[C@H](COP(=O)([O-])OP(=O)([O-])OC[C@H]3O[C@@H](N4C=NC5=C4N=CN=C5N)[C@H](OP(=O)([O-])[O-])[C@@H]3O)[C@@H](O)[C@H]2O)=C1
- H2O (WATER; mnx:WATER), H2O, charge 0, SMILES [H]O[H]
EC numbers: 1.5.1

The same reaction in each source database:
- MetaCyc RXN-14880: L-ornithine + 2-oxoglutarate + NADPH + H+ => ornaline + NADP+ + H2O
- ModelSEED rxn42645: NADPH + 2-Oxoglutarate + Ornithine + H+ = H2O + NADP + D-Ornaline
